dTDP-fucopyranose mutase
EC 5.4.99.59
Class: Isomerases > Intramolecular transferases > Transferring other groups
Systematic name: dTDP-alpha-D-fucopyranose furanomutase
Also called: Fcf2

Reaction:
  dTDP-alpha-D-fucopyranose = dTDP-alpha-D-fucofuranose

Reactions in KEGG:
  dTDP-D-fucose <=> dTDP-alpha-D-fucofuranose (R10536)

Substrates:
  dTDP-alpha-D-fucopyranose

Products:
  dTDP-alpha-D-fucofuranose

Pathways:
  Polyketide sugar unit biosynthesis (map00523)
  O-Antigen nucleotide sugar biosynthesis (map00541)
  Metabolic pathways (map01100)
  Biosynthesis of secondary metabolites (map01110)

Comment:
  The enzyme is involved in the biosynthesis of the Escherichia coli O52 O antigen.

Orthologs:
  dTDP-fucopyranose mutase (fcf2, K20678)

History:
  EC 5.4.99.59 created 2013

References:
  Wang Q et al. Characterization of the dTDP-D-fucofuranose biosynthetic pathway in Escherichia coli O52. Mol Microbiol 70:1358-67 (2008) PMID:19019146
